Organism: Sorghum bicolor (Sorghum) (Sorghum vulgare)

Sub-pathway: dhurrin from L-tyrosine
Step 1 of 3: Tyrosine N-monooxygenase, gene CYP79A1, UniProt Q43135, EC 1.14.14.36
  L-tyrosine + 2 reduced [NADPH--hemoprotein reductase] + 2 O2 => (E)-4-hydroxyphenylacetaldehyde oxime + 2 oxidized [NADPH--hemoprotein reductase] + CO2 + 3 H2O + 2 H(+) [RHEA:32311] PMID:26361733, PMID:7876084
  L-tyrosine + reduced [NADPH--hemoprotein reductase] + O2 => N-hydroxy-L-tyrosine + oxidized [NADPH--hemoprotein reductase] + H2O + 2 H(+) [RHEA:22464] PMID:7876084
  N-hydroxy-L-tyrosine + reduced [NADPH--hemoprotein reductase] + O2 => N,N-dihydroxy-L-tyrosine + oxidized [NADPH--hemoprotein reductase] + H2O + H(+) [RHEA:24060] PMID:7876084
  N,N-dihydroxy-L-tyrosine + H(+) => (E)-4-hydroxyphenylacetaldehyde oxime + CO2 + H2O [RHEA:23044] PMID:7876084
  Cofactors: heme b
  Location: Endoplasmic reticulum membrane; Single-pass membrane protein
  Function: Cytochrome P450 involved in the biosynthesis of the cyanogenic glucoside dhurrin. Catalyzes the conversion of L-tyrosine to p-hydroxyphenylacetaldehyde oxime, via the N-hydroxy-L-tyrosine and N,N-dihydroxy-L-tyrosine intermediates. Produces the (E) isomer of the final oxime product.
  Evidence for the pathway: experimental (PMID:26361733)
Step 2 of 3: 4-hydroxyphenylacetaldehyde oxime monooxygenase, gene CYP71E1, UniProt O48958, EC 1.14.14.37
  (E)-4-hydroxyphenylacetaldehyde oxime + reduced [NADPH--hemoprotein reductase] + O2 => (S)-4-hydroxymandelonitrile + oxidized [NADPH--hemoprotein reductase] + 2 H2O + H(+) [RHEA:18401] PMID:26361733
  (E)-4-hydroxyphenylacetaldehyde oxime => (Z)-(4-hydroxyphenyl)acetaldehyde oxime [RHEA:50724] PMID:26361733
  (Z)-(4-hydroxyphenyl)acetaldehyde oxime => 4-hydroxyphenylacetonitrile + H2O [RHEA:50728] PMID:26361733
  4-hydroxyphenylacetonitrile + reduced [NADPH--hemoprotein reductase] + O2 => (S)-4-hydroxymandelonitrile + oxidized [NADPH--hemoprotein reductase] + H2O + H(+) [RHEA:50732] PMID:26361733
  Cofactors: heme b
  Location: Endoplasmic reticulum membrane; Single-pass membrane protein
  Evidence for the pathway: experimental (PMID:26361733)
Step 3 of 3: UDP-glucose:p-hydroxymandelonitrile O-glucosyltransferase, gene UGT85B1, UniProt Q9SBL1, EC 2.4.1.85
  (S)-4-hydroxymandelonitrile + UDP-alpha-D-glucose => dhurrin + UDP + H(+) [RHEA:12853] PMID:10585420, PMID:12946413, PMID:4416442
  Regulation: Inhibited by p-hydroxybenzaldehyde.
  Location: Cytoplasm. Endoplasmic reticulum membrane; Peripheral membrane protein; Cytoplasmic side
  Function: Glucosyltransferase involved in the last step of the biosynthesis of the cyanogenic glucoside dhurrin. Catalyzes the glucosylation of p-hydroxymandelonitrile, producing dhurrin (PubMed:10585420, PubMed:12946413, PubMed:4416442). The enzyme is stereospecific for the (S) enantiomer of p-hydroxymandelonitrile (PubMed:4416442). Prevents the dissociation of p-hydroxymandelonitrile and consequent release of toxic hydrogen cyanide. In vitro, is also able to use mandelonitrile, and to a lesser extent, benzyl alcohol and geraniol, as acceptor substrates, but not hydroquinone(1,4-benzenediol), alpha-terpinol, linalool or farnesol (PubMed:10585420). UDP-glucose, and, to a lesser extent UDP-galactose, but not UDP-xylose or UDP-glucuronic acid can be used as sugar donor (PubMed:16169969).
  Evidence for the pathway: curator inference (PMID:10585420, PMID:4416442)

Pathway: dhurrin biosynthesis (secondary metabolite biosynthesis) in Sorghum bicolor (Sorghum) (Sorghum vulgare).
